Kinetic measurements of one enzymatic reaction
Arabidopsis thaliana: enzyme, PUP1 (Q9FZ96). Source: Transport of cytokinins mediated by purine transporters of the PUP family expressed in phloem, hydathodes, and pollen of Arabidopsis (PMID 12662305).
  - forward direction; recombinant; pH 5, 30 °C; Km(trans-Zeatin) 4e-05 M

Reaction: trans-Zeatin <-> trans-Zeatin (SABIO-RK)